Model for regulation of Snf1 kinase activity and localization by two distinct glucose signaling pathways
Subcellular localization of the Snf1 kinase is regulated by specific β subunits and a novel glucose signaling mechanism. Olivier Vincent, et al. Genes Dev. 2001 May 1;15(9):1104-1114. PMC312685, F8

Model for regulation of Snf1 kinase activity and localization by two distinct glucose signaling pathways. Snf1 complexes contain one of the three β subunits: Gal83 (black), Sip2 (dark gray), or Sip1 (light gray). Inactive Snf1 kinase complexes are depicted in a closed conformation in which the Snf1 catalytic domain is autoinhibited by the Snf1 regulatory domain. Active Snf1 complexes are shown in an open conformation and are phosphorylated (P). High glucose inhibits (indicated by a bar) the activation of the Snf1 kinase, and Hxk2 and Reg1 are required for this inhibition. Glucose and other fermentable carbon sources inhibit the nuclear localization of Snf1 complexes containing Gal83, and evidence cited in the text suggests that glucose-6-phosphate (Glucose-6P) is necessary and sufficient for this inhibition. This pathway also may regulate the vacuolar localization of Sip1 (not shown; see text).

Possible Homo sapiens genes, matched automatically to the figure's text: GEMIN2
